Pathway figure: Pathway design and strain engineering in C
Paper: Biosynthesis of dendroketose from different carbon sources using in vitro and in vivo metabolic engineering strategies. Jiangang Yang, et al. Biotechnol Biofuels. 2018;11:290. PMC6202814, F6

Caption: Pathway design and strain engineering in C. glutamicum to synthesize dendroketose from glycerol and glucose. glpF glycerol facilitator, dhaD glycerol dehydrogenase, dhaK ATP-dependent dihydroxyacetone kinase, G6P glucose 6-phosphate, F6P fructose 6-phosphate, F16P fructose 1,6-phosphate, Ga3P d-glyceraldehyde 3-phosphate, pgi encoding glucose-6-phosphate isomerase, pfkA encoding 6-phosphofructokinase, fba encoding fructose-bisphosphate aldolase, tpi encoding triosephosphate isomerase, hdpA encoding a HAD superfamily phosphatase, rhaD encoding l-rhamnulose-1-phosphate aldolase, fucA encoding l-fuculose-1-phosphate aldolase, yqaB encoding fructose-1-phosphatase
